Pro-osteoblastogenic signal transduction by insulin and IGF1 receptors
Contributions of the Insulin/Insulin-Like Growth Factor-1 Axis to Diabetic Osteopathy. John L. Fowlkes, et al. J Diabetes Metab. ;1(3):S1-003. PMC3593087, F1

Pro-osteoblastogenic signal transduction by insulin and IGF1 receptors. Receptors at the plasma membrane bind ligands within extracellular domains, triggering receptor autophosphorylation on tyrosine residues within the cytoplasmic domain. Phosphorylated receptors recruit scaffolding proteins [src homology 2 domain-containing transforming protein C (Shc), IRS], which are subsequently phosphorylated by the receptor kinase domain. Recruitment of growth factor receptor bound protein 2 (GRB2) to the receptor-Shc complex initiates phosphorylation and activation of the MEK/ERK pathway. MEK/ERK signaling culminates with phosphorylation of osteoblastogenic transcription factors in the nucleus. IRS proteins recruit phosphatidylinositol 3-kinase to the receptor complex, resulting in kinase activation, which generates phosphatidylinositol (3,4,5) triphosphate (PIP3). PIP3 recruits AKT to the plasma membrane, resulting in AKT activation. Activated AKT phosphorylates numerous proteins, among them FoxO1, resulting in retention of FoxO1 in the cytosol, where it is unable to perform its function as a transcription factor.

Text mining of the figure suggests these Homo sapiens genes: IGF1, GAB1, GRB2, PTEN
Text mining of the figure suggests these Mus musculus genes: Gab1, Grb2, Pten
